Mrps30 (MGI:MGI:1926237)
Organism: Mus musculus
Type: Gene Ontology causal activity model

Other statements:
- Mrps30 (located in mitochondrion) [high throughput direct assay: PMID 18614015]